PUL3 (SGD:S000005345)
Organism: Saccharomyces cerevisiae S288C
Type: Gene Ontology causal activity model

Annotated activities:
- PUL3 has no recorded biological process [GO_REF:0000015]
- PUL3 has no recorded molecular function [GO_REF:0000015]
Other statements:
- PUL3 (located in endoplasmic reticulum) [PMID 26928762]